Text mining of the figure suggests these Homo sapiens genes: BID, BAX, XIAP

Caption: Model of XIAP as a switch between type I and type II signaling. See text for details. Mit A, Mithramycin A; BZM, bortezomib
Paper: Targeted therapy of the XIAP/proteasome pathway overcomes TRAIL-resistance in carcinoma by switching apoptosis signaling to a Bax/Bak-independent ‘type I' mode. B Gillissen, et al. Cell Death Dis. 2013 May;4(5):e643. PMC3674381, F7
Pathway figure: Model of XIAP as a switch between type I and type II signaling
